Reaction: Palmitoyl-[(hydroxy)phthioceranic acid synthase] (MNXM1089643) + 7 (S)-methylmalonyl-CoA (MNXM1107904) + 21 H(+) (MNXM1) + 14 NADPH (MNXM738702) = 7 CO2 (MNXM13) + 14 NADP(+) (MNXM5) + 7 CoA (MNXM727276) + C37-Phthioceranyl-[(hydroxy)phthioceranic acid synthase] (MNXM743707) + 7 H2O (WATER)
Mass and charge balanced.
Compounds:
- Palmitoyl-[(hydroxy)phthioceranic acid synthase] (MNXM1089643; keggC:C22124), C20H36N2O3S*2, charge 0, SMILES [*]NC(=O)[C@H](CSC(=O)CCCCCCCCCCCCCCC)NC([*])=O
- (S)-methylmalonyl-CoA (MNXM1107904; chebi:57327), C25H35N7O19P3S, charge -5, SMILES C[C@@H](C(=O)[O-])C(=O)SCCNC(=O)CCNC(=O)[C@H](O)C(C)(C)COP(=O)([O-])OP(=O)([O-])OC[C@H]1O[C@@H](N2C=NC3=C2N=CN=C3N)[C@H](O)[C@@H]1OP(=O)([O-])[O-]
- H(+) (MNXM1; mnx:PROTON), H, charge 1, SMILES [H+]
- NADPH (MNXM738702; chebi:57783), C21H26N7O17P3, charge -4, SMILES NC(=O)C1=CN([C@@H]2O[C@H](COP(=O)([O-])OP(=O)([O-])OC[C@H]3O[C@@H](N4C=NC5=C4N=CN=C5N)[C@H](OP(=O)([O-])[O-])[C@@H]3O)[C@@H](O)[C@H]2O)C=CC1
- CO2 (MNXM13; chebi:16526), CO2, charge 0, SMILES O=C=O
- NADP(+) (MNXM5; chebi:58349), C21H25N7O17P3, charge -3, SMILES NC(=O)C1=CC=C[N+]([C@@H]2O[C@H](COP(=O)([O-])OP(=O)([O-])OC[C@H]3O[C@@H](N4C=NC5=C4N=CN=C5N)[C@H](OP(=O)([O-])[O-])[C@@H]3O)[C@@H](O)[C@H]2O)=C1
- CoA (MNXM727276; chebi:57287), C21H32N7O16P3S, charge -4, SMILES CC(C)(COP(=O)([O-])OP(=O)([O-])OC[C@H]1O[C@@H](N2C=NC3=C2N=CN=C3N)[C@H](O)[C@@H]1OP(=O)([O-])[O-])[C@@H](O)C(=O)NCCC(=O)NCCS
- C37-Phthioceranyl-[(hydroxy)phthioceranic acid synthase] (MNXM743707; keggC:C22126), C41H78N2O3S*2, charge 0, SMILES [*]NC(=O)[C@H](CSC(=O)[C@@H](C)C[C@@H](C)C[C@@H](C)C[C@@H](C)C[C@@H](C)C[C@@H](C)C[C@@H](C)CCCCCCCCCCCCCCCC)NC([*])=O
- H2O (WATER; mnx:WATER), H2O, charge 0, SMILES [H]O[H]

The same reaction in each source database:
- KEGG: 7 (S)-Methylmalonyl-CoA + Palmitoyl-[(hydroxy)phthioceranic acid synthase] + 14 NADPH + 14 H+ <=> 7 CO2 + C37-Phthioceranyl-[(hydroxy)phthioceranic acid synthase] + 14 NADP+ + 7 CoA + 7 H2O

Names: (S)-methylmalonyl-CoA:palmitoyl-[(hydroxy)phthioceranic acid synthase] methylmalonyltransferase (phthioceranyl-[(hydroxy)phthioceranic acid synthase]-forming); phthioceranic/hydroxyphthioceranic acid synthase
EC numbers: 2.3.1.287 (phthioceranic/hydroxyphthioceranic acid synthase)
Source identifiers: KEGG R12381
MetaNetX MNXR163812
